Potential adaptations in intestinal phosphate absorption in response to changes in dietary phosphate intake, or treatment with phosphate binders or the NHE3 inhibitor, tenapanor
The role of SLC34A2 in intestinal phosphate absorption and phosphate homeostasis. Joanne Marks. Pflugers Arch. 2019;471(1):165-173. PMC6325986, F1

Potential adaptations in intestinal phosphate absorption in response to changes in dietary phosphate intake, or treatment with phosphate binders or the NHE3 inhibitor, tenapanor. a Ingestion of a normal or high-phosphate diet provides a luminal phosphate gradient that favours the paracellular pathway, with NaPi-IIb likely functioning at its maximal rate. Renal adaption occurs in response to the high dietary phosphate intake in order to maintain phosphate homeostasis [, ]. b In contrast, during ingestion of a low-phosphate diet, the luminal phosphate gradient is reduced and the contribution of the paracellular pathway diminishes. NaPi-IIb protein levels increase and this pathway becomes the dominant route for phosphate absorption []. Studies from NaPi-IIb−/− mice suggest that the adaptation in NaPi-IIb is required to protect bone during phosphate restriction []. c Phosphate binders reduce the luminal phosphate concentration and therefore the gradient for paracellular phosphate absorption. Recent studies in NaPi-IIb−/− mice have shown a potential compensatory upregulation in NaPi-IIb following sevelamer treatment []. d Tenapanor has been proposed to reduce paracellular phosphate absorption via changes in trans-epithelial electrical resistance. Interestingly, the inhibitor also induces a downregulation in NaPi-IIb protein levels as a means of preventing compensation by this pathway []. The basolateral pathway responsible for phosphate efflux from the enterocyte is unknown and whether it adapts during these conditions requires investigation
